MNXR132555: reaction in the MetaNetX namespace

Reaction: alpha-N-Benzyloxycarbonyl-Ala-Ala-Ala-Arg (MNXM166980) + 4-nitroaniline (MNXM2087) = alpha-N-Benzyloxycarbonyl-Ala-Ala-Ala-Arg-4-nitroanilide (MNXM166981) + H2O (WATER)
Not balanced or not checked.
Compounds:
- alpha-N-Benzyloxycarbonyl-Ala-Ala-Ala-Arg (MNXM166980; sabiorkM:29754)
- 4-nitroaniline (MNXM2087; chebi:17064), C6H6N2O2, charge 0, SMILES NC1=CC=C([N+](=O)[O-])C=C1
- alpha-N-Benzyloxycarbonyl-Ala-Ala-Ala-Arg-4-nitroanilide (MNXM166981; sabiorkM:29755)
- H2O (WATER; mnx:WATER), H2O, charge 0, SMILES [H]O[H]
EC numbers: 3.4.21

The same reaction in each source database:
- SABIO-RK 14028: H2O + alpha-N-Benzyloxycarbonyl-Ala-Ala-Ala-Arg-4-nitroanilide = 4-Nitroaniline + alpha-N-Benzyloxycarbonyl-Ala-Ala-Ala-Arg
